Organism: Homo sapiens
Source: DisGeNet, disease

Members (3):
1. ANTXR1, FLT4, KDR

Category: HEMANGIOMA, CAPILLARY INFANTILE